Pathway figure: Cytokines and microRNAs in SARS-CoV-2: What do we know?
Paper: Cytokines and microRNAs in SARS-CoV-2: What do we know?. Fahimeh Zamani Rarani, et al. Mol Ther Nucleic Acids. 2022 Jun 25 ;29:219-242. PMC9233348, F2

Caption: COVID-19 and cytokine storm, focusing on IL-6IL-1b and TNF, as acute-response cytokines, and MCP-1 and IL-8, chemotactic cytokines, increase hypercytokinemia, which elevates IL-6. The IL-6/IL-6R acts on gp130 to increase IL-6, MCP-1, and GM-CSF by activating the JAK-STAT pathway. IL-6, GM-CSF, and MCP-1 may activate an acute-phase response indicated by a high serum ferritin, CRP, and pro-coagulant factors in paraclinical tests. Three IL-6 signal transductions of trans-presentation, trans-signal transduction, and classical signal transduction. IL-6/mIL-6R complex contributes to the classical signal transduction mode, which mediates anti-inflammatory function. IL-6 trans-signaling is more related to inflammatory processes. In this signaling, IL-6 binds to the sIL-6R. This leads to the production of VEGF, MCP-1, IL-8, IL-6, and E-cadherin. Expression in ECs is reduced. This increases vascular permeability and exacerbates the cytokine storm. IL-6 trans-presentation signaling pathway is a juxtracrine mechanism that contributes to dendritic and T cell interactions. mIL-6R, membrane-bound form of Interleukin-6 Receptor; CRP, C-reactive protein.
